Pathway figure: Interplay between the DNA Damage Response and Immunotherapy Response in Cancer
Paper: Interplay between the DNA Damage Response and Immunotherapy Response in Cancer. Elizabeth Chun Yong Lee, et al. Int J Mol Sci. 2022 Nov;23(21):13356. PMC9654744, F1

Caption: Overview of the DNA damage repair pathways and their commonly associated cancers (clockwise). TOP LEFT: Single-stranded breaks are repaired via either short-patch base excision repair (SP-BER) or long-patch BER (LP-BER). BER begins when the DNA base is damaged and is excised by the enzyme apurinic/apyrimidinic endodeoxyribonuclease 1 (APE1) and further processed by either SP-BER or LP-BER. Polymorphisms in BER pathway genes have been linked to an increased risk for the development of lung and other cancers. TOP RIGHT: Double-stranded breaks (DSBs) are repaired via homologous recombination (HR), non-homologous end joining (NHEJ), or microhomology-mediated end joining (MMEJ). HR: the MRE11-RAD50-NBS1 (MRN) complex detects double-stranded breaks. NHEJ: the Ku70/80 heterodimer detects and binds to the DSBs. MMEJ: the protein-coding gene poly (ADP-Ribose) polymerase 1 (PARP1) detects DSB mutations in HR pathway genes that are frequently associated with breast and other cancers. BOTTOM RIGHT: Nucleotide excision repair (NER) pathway is activated upon the detection of bulky DNA lesions and starts off as either a global genome NER (GG-NER) or a transcription-coupled NER (TC-NER). Mutations in TC-NER proteins have been identified in a subset of ovarian cancers, conferring increased sensitivity to platinum-based chemotherapy. BOTTOM MIDDLE: Mismatched repair (MMR) pathway is initiated by recruitment and binding of the MutLα complex on the damaged site. Mutations in MMR pathway genes are associated with colorectal and other cancers. BOTTOM LEFT: In the Fanconi anemia (FA) pathway, FANCM is first recruited to the site of ICL damage at the stalled replication fork along with FAAP24 and the heterodimer MHF1/2, followed by HR pathway mutations in FA pathway genes that lead to the Fanconi anemia syndrome characterized by a high incidence of childhood leukemias.
